DU transport in Acinetobacter baumannii AYE
Subsystem of iCN718, a genome-scale metabolic model of Acinetobacter baumannii AYE. It holds 1 reaction.

1. Deoxyuridine transport in via proton symport (DURIt2)
   Deoxyuridine [extracellular space] + H+ [extracellular space] → Deoxyuridine [cytosol] + H+ [cytosol]